Pathway figure: Phenotypic response of microglia on dietary fatty acid exposure
Paper: Role of dietary fatty acids in microglial polarization in Alzheimer’s disease. Smita Eknath Desale, et al. J Neuroinflammation. 2020;17:93. PMC7093977, F3
Text mining of the figure suggests these Homo sapiens genes: TLR4, MYD88, LRRK2, TREM2, IL4R, TGFB2, TBR1

Caption: Phenotypic response of microglia on dietary fatty acid exposure. Spreading of Tau between the neurons in tauopathies is a major concern to address that increases the disease progression. The aggregated species of Tau, prudentially oligomer species of misfolded aggregated Tau, show more propagation in the brain environment and found to be more toxic. The phenotype of microglia driven by omega-3 fatty acids could be used as a therapeutic strategy to prevent the propagation of extracellular Tau in tauopathies. Microglia has ramified morphology in surveillant mode, and they significantly express Fc receptors, P2Y6R, β-2 integrins, and PRRs including RAGE and TLRs. Ramified state is maintained through inhibitory signal through interaction of CD200-CD200R, CD22-CD45, and CX3CL1-CX3CR1. Saturated fatty acid (palmitic acid, stearic acid) triggers TLR-4 signaling leading to increase in pro-inflammatory cytokine production (TNF-α); omega-6 fatty acid (arachidonic acid) activating the pathway of PKCδ causes phosphorylation of Tau increasing the aggregation of protein in cells. Thus, it favors inflammatory phenotype and also enhances aggregation of Tau in AD, whereas unsaturated omega-3 fatty acids trigger phagocytic response through TREM2 that recognizes apoptotic bodies and further activates ERK pathway to increase the clearance of apoptotic bodies. P2Y6R receptors interact with UDP released from dead neuron (act as an eat-me signal), which increases phagocytosis of debris, accumulated proteins, and pathogens. This is also indicated by increase in expression of Arginase-1 (Arg-1) and chitinase-like-3 (Ym1) and increases anti-inflammatory cytokine production (TGF-β, IL-4). Along with their anti-inflammatory properties, they also regulate wound healing through Arg-1 and Ym1. Therefore, omega-3 unsaturated fatty acids favor anti-inflammatory phenotype that can mediate clearance of extracellular Tau in tauopathies
